ursodoxicoltaurine
organism not stated, Comparative Toxicogenomics Database, MeSH C031655

Interactions in context:
- ursodoxicoltaurine inhibits the reaction [HNF1A protein mutant form results in increased susceptibility to cyclopiazonic acid] (PMID 21784843)

Effects on cell and tissue processes:
- ursodoxicoltaurine inhibits the reaction [Glycochenodeoxycholic Acid results in increased apoptotic process], in Hepatocytes, Cells, Cultured (PMID 11450444)
